A lipid-related gene of Macaca mulatta (LIPID MAPS Proteome Database).

Similarity: Contains PI3K/PI4K domain.
Similarity: Contains PIK helical domain.
KEGG pathways: Inositol phosphate metabolism; Inositol phosphate metabolism, PI=> PIP2 => Ins(1,4,5)P3 => Ins(1,3,4,5)P4; Metabolic pathways; Phosphatidylinositol signaling system
GO function: 1-phosphatidylinositol 4-kinase activity (IEA)
GO process: phosphatidylinositol biosynthetic process (IEA); phosphatidylinositol-mediated signaling (IEA)
Domains: Phosphatidylinositol 3-/4-kinase, catalytic domain; Phosphatidylinositol 3/4-kinase, conserved site; Phosphatidylinositol 4-kinase; Phosphatidylinositol Kinase; Phosphoinositide 3-kinase, accessory (PIK) domain; Protein kinase-like domain

Name of this entry: PI4KB, phosphatidylinositol 4-kinase beta-like (Macaca mulatta).